GREM1: pathway-derived functional interactions
Reactome functional interaction network. Organism: Homo sapiens.

GREM1 is acted on by [expression control] EP300, JUN.
GREM1 is functionally linked, without direction, to [same complex, shared input] BMP2, BMP4.
GREM1 is functionally linked, without direction, to [shared input] BAMBI, BMPR1A, BMPR1B, BMPR2, HJV, RGMA, RGMB.